Sulfite Oxidase Deficiency
Source: PathBank, through Pathway Commons. Organism: Homo sapiens.
Pathway Commons derived these pairs by rule from the database's reactions. Any PMIDs belong to those reactions, and may not test the pair.

Network:
- PAPSS2 catalyses a step that precedes the step catalysed by SULT1A1 [PMID 6950087, 8126143, 8697101, 9034160, 9463486, 9566739 and 14 more]; SULT1E1 [PMID 1588921, 2268288, 6950087, 7678732, 7779757, 8126143 and 18 more]; SULT2B1 [PMID 2268288, 8185618, 9576487, 9668121, 9771708, 9799594 and 7 more].
- phenol is consumed under control of SULT1A1 [PMID 9034160, 12372849].
- chondroitin D-glucuronate is consumed under control of CHST11.
- sulfate is consumed under control of PAPSS2 [PMID 9576487, 9668121, 9714015, 9771708, 11931637, 12716056 and 1 more]; SUOX.
- hydrogen peroxide is consumed under control of SUOX.
- estrone is consumed under control of SULT1E1 [PMID 7678732, 7779757, 8185618, 11535246].
- sulfite is consumed under control of SUOX [PMID 956383, 16475804, 17459792].
- 5'-adenylyl sulfate is consumed under control of PAPSS2.
- 3'-phospho-5'-adenylyl sulfate is consumed under control of BPNT1, CHST11, SULT1E1, SULT2B1; SULT1A1 [PMID 11425650].
- propan-1-ol is consumed under control of SULT2B1.
- phenol is used to produce adenosine 3',5'-bismonophosphate; phenyl hydrogen sulfate [PMID 9034160, 12372849].
- chondroitin D-glucuronate is used to produce adenosine 3',5'-bismonophosphate, chondroitin sulfate.
- sulfate is used to produce 5'-adenylyl sulfate, sulfite.
- hydrogen peroxide is used to produce sulfite.
- estrone is used to produce estrone 3-sulfate [PMID 7678732, 7779757, 8185618]; adenosine 3',5'-bismonophosphate.
- sulfite is used to produce hydrogen peroxide, sulfate [PMID 16475804, 17459792].
- 5'-adenylyl sulfate is used to produce 3'-phospho-5'-adenylyl sulfate.
- 3'-phospho-5'-adenylyl sulfate is used to produce 5'-adenylyl sulfate, adenosine 3',5'-bismonophosphate, chondroitin sulfate, estrone 3-sulfate, phenyl hydrogen sulfate, sotalol(1+).
- propan-1-ol is used to produce adenosine 3',5'-bismonophosphate, sotalol(1+).
- BPNT1 controls production of 5'-adenylyl sulfate.
- CHST11 controls production of adenosine 3',5'-bismonophosphate, chondroitin sulfate.
- PAPSS2 controls production of 3'-phospho-5'-adenylyl sulfate, 5'-adenylyl sulfate.
- SULT1A1 controls production of adenosine 3',5'-bismonophosphate; phenyl hydrogen sulfate [PMID 9034160, 12372849].
- SULT1E1 controls production of estrone 3-sulfate [PMID 7678732, 7779757, 8185618]; adenosine 3',5'-bismonophosphate.
- SULT2B1 controls production of adenosine 3',5'-bismonophosphate, sotalol(1+).
- SUOX controls production of sulfate [PMID 956383, 14729666, 16475804, 17459792]; hydrogen peroxide [PMID 956383, 16475804, 17459792]; sulfite.
- Each of phenol, chondroitin D-glucuronate, estrone reacts with 3'-phospho-5'-adenylyl sulfate.
- sulfate reacts with hydrogen peroxide.
- 3'-phospho-5'-adenylyl sulfate reacts with propan-1-ol.

Genes (7): BPNT1, CHST11, PAPSS2, SULT1A1, SULT1E1, SULT2B1, SUOX
Small molecules (14): 3'-phospho-5'-adenylyl sulfate; 5'-adenylyl sulfate; adenosine 3',5'-bismonophosphate; chondroitin D-glucuronate; chondroitin sulfate; estrone; estrone 3-sulfate; hydrogen peroxide; phenol; phenyl hydrogen sulfate; propan-1-ol; sotalol(1+); sulfate; sulfite